RGMA (Homo sapiens): relations recorded in Comparative Toxicogenomics Database
This database curates links between chemicals and genes. Its gene-to-gene pairs are inferred by rule, often only because both genes are linked to the same chemical, so the cited papers may not show a direct effect.

RGMA has its expression controlled by FGF2 [PMID 37664457]; INS [PMID 28628672]; NOG [PMID 27188386]; TGFB1 [PMID 30165855].
RGMA is affected by 17beta-estradiol [PMID 30165855]; 2,3,7,8-tetrachlorodibenzodioxine [PMID 21570461, 22574217]; 3-isobutyl-1-methyl-7H-xanthine [PMID 28628672]; Arsenic [PMID 25304211, 32525701]; CGP 52608 [PMID 28238834]; Delta(9)-tetrahydrocannabinol [PMID 29691375]; Licochalcone B [PMID 33647349]; acrylamide [PMID 28959563, 32763439]; aflatoxin B1 [PMID 21641981, 27153756, 30157460]; all-trans-retinoic acid [PMID 21934132, 23724009]; aristolochic acid A [PMID 33212167]; atrazine [PMID 22378314]; benzo[a]pyrene [PMID 22228805, 27901495, 30157460, 32234424, 34015484]; bis(2-ethylhexyl) phthalate [PMID 31163220]; bisphenol A [PMID 27685785, 28628672]; bisphenol F [PMID 28628672]; butanal [PMID 26079696]; cadmium atom [PMID 35301059]; carbamazepine [PMID 25979313]; cisplatin [PMID 27392435]; dexamethasone [PMID 28628672]; dorsomorphin [PMID 27188386]; doxorubicin [PMID 30031762]; folic acid [PMID 21867686]; fulvestrant [PMID 31601247].
RGMA is affected by indometacin [PMID 28628672]; mercury dibromide [PMID 26272509, 27188386]; methylmercury chloride [PMID 28001369]; niclosamide [PMID 31398420, 36318118]; p-chloromercuribenzoic acid [PMID 26272509, 27188386]; panobinostat [PMID 26272509, 27188386]; phenylmercury acetate [PMID 26272509, 27188386]; propanal [PMID 26079696]; silicon dioxide [PMID 25895662]; thapsigargin [PMID 29453283]; trichostatin A [PMID 22723015, 24935251, 26272509, 27188386]; triclosan [PMID 34523531]; urethane [PMID 28818685]; valproic acid [PMID 23179753, 24383497, 24935251, 26272509, 27188386, 28001369 and 1 more]; vorinostat [PMID 26272509, 27188386].
RGMA is in a complex with RORA.